Reactions and enzymes of one metabolic pathway
1. malonyl-CoA + stearidonoyl-CoA + H+ = (8Z,11Z,14Z,17Z)-3-oxoicosatetraenoyl-CoA + coenzyme A + CO2
   enzyme:  (EC 2.3.1)
   note: natural substrates
   ids: MetaCyc RXN-16019
2. stearidonoyl-CoA + glycerolipid = [glycerolipid]-stearidonate + coenzyme A
   enzyme: 1-acylglycerophosphocholine O-acyltransferase (EC 2.3.1.23) [Homo sapiens LPCAT4, MBOAT1, MBOAT2, LPCAT3, LPCAT1, LPCAT2, PRDX6; Mus musculus Lpcat4, Mboat1, Mboat2, Lpcat3, Lpcat1, Lpcat2, Prdx6; Saccharomyces cerevisiae S288C ALE1, SLC1; Arabidopsis thaliana LPEAT1, LPEAT2, LPCAT1, LPCAT2]
   note: natural substrates
   ids: MetaCyc RXN-16041
3. (2E,8Z,11Z,14Z,17Z)-icosapentaenoyl-CoA + reduced two electron carrier = (8Z,11Z,14Z,17Z)-icosatetraenoyl-CoA + oxidized electron carrier
   enzyme: very-long-chain enoyl-CoA reductase (EC 1.3.1.93) [Homo sapiens TECR; Mus musculus Tecr; Saccharomyces cerevisiae S288C TSC13; Arabidopsis thaliana ECR]
   note: natural substrates, generic
   ids: MetaCyc RXN-16022
4. (8Z,11Z,14Z,17Z)-icosatetraenoyl-CoA + glycerolipid = [glycerolipid]-(8Z,11Z,14Z,17Z)-icosatetraenoate + coenzyme A
   enzyme: 1-acylglycerophosphocholine O-acyltransferase (EC 2.3.1.23) [Homo sapiens LPCAT4, MBOAT1, MBOAT2, LPCAT3, LPCAT1, LPCAT2, PRDX6; Mus musculus Lpcat4, Mboat1, Mboat2, Lpcat3, Lpcat1, Lpcat2, Prdx6; Saccharomyces cerevisiae S288C ALE1, SLC1; Arabidopsis thaliana LPEAT1, LPEAT2, LPCAT1, LPCAT2]
   note: natural substrates
   ids: MetaCyc RXN-16042
5. [glycerolipid]-alpha-linolenate + dioxygen + ferrocytochrome b5 + H+ = [glycerolipid]-stearidonate + ferricytochrome b5 + H2O
   enzyme: acyl-lipid (9-3)-desaturase (EC 1.14.19.47)
   note: natural substrates, protein
   ids: MetaCyc RXN-8347
6. [glycerolipid]-(8Z,11Z,14Z,17Z)-icosatetraenoate + dioxygen + ferrocytochrome b5 + H+ = [glycerolipid]-(5Z,8Z,11Z,14Z,17Z)-icosapentaenoate + H2O + ferricytochrome b5
   enzyme: acyl-lipid (8-3)-desaturase (EC 1.14.19.30)
   note: natural substrates, protein
   ids: MetaCyc RXN-8350
7. (8Z,11Z,14Z,17Z)-3-oxoicosatetraenoyl-CoA + NADPH + H+ = (3R,8Z,11Z,14Z,17Z)-3-hydroxyicosatetraenoyl-CoA + NADP+
   enzyme: very-long-chain 3-oxoacyl-CoA reductase (EC 1.1.1.330) [Homo sapiens HSD17B12; Mus musculus Hsd17b12; Saccharomyces cerevisiae S288C IFA38; Arabidopsis thaliana KCR1]
   note: natural substrates
   ids: MetaCyc RXN-16020
8. (8Z,11Z,14Z,17Z)-3-oxoicosatetraenoyl-CoA + NADH + H+ = (3R,8Z,11Z,14Z,17Z)-3-hydroxyicosatetraenoyl-CoA + NAD+
   enzyme: very-long-chain 3-oxoacyl-CoA reductase (EC 1.1.1.330) [Homo sapiens HSD17B12; Mus musculus Hsd17b12; Saccharomyces cerevisiae S288C IFA38; Arabidopsis thaliana KCR1]
   note: natural substrates
   ids: MetaCyc RXN-16020_WOP
9. (3R,8Z,11Z,14Z,17Z)-3-hydroxyicosatetraenoyl-CoA = (2E,8Z,11Z,14Z,17Z)-icosapentaenoyl-CoA + H2O
   enzyme: very-long-chain (3R)-3-hydroxyacyl-CoA dehydratase (EC 4.2.1.134) [Homo sapiens HACD1, HACD2, HACD3, HACD4; Mus musculus Hacd1, Hacd2, Hacd3, Hacd4; Saccharomyces cerevisiae S288C PHS1; Arabidopsis thaliana PAS2]
   note: natural substrates
   ids: MetaCyc RXN-16021
Gene names in square brackets are Swiss-Prot proteins with that EC number.

Pathway: icosapentaenoate biosynthesis I (lower eukaryotes) (MetaCyc pathway; reactions matched in BKMS-react)